Protein: FANCM (FA complementation group M)
Organism: Homo sapiens
Source: PhosphoSitePlus regulatory sites
Protein type: EC 3.6.4.13; Helicase
UniProt: Q8IYD8

Modified sites with a known effect (1):
- S1045 phosphorylation: LSHSAVNsQQNLELN | function: molecular association, regulation; intracellular localization | process: cell cycle regulation; DNA repair, altered; signaling pathway regulation | protein binding: MCM2 (induced) | note: FANCM is recruited to DNA replication fork. | PMID 23698467; 31067464
